leghemoglobin reductase
Rhea reaction RHEA:16157

Enzyme classification: EC 1.6.2.6, leghemoglobin reductase
Equation: 2 Fe(III)-[leghemoglobin] + NADPH = 2 Fe(II)-[leghemoglobin] + NADP(+) + H(+)
Left side:
- 2 x Fe(III)-[leghemoglobin]: GENERIC:13792; reactive part Fe(3+) (CHEBI:29034)
- NADPH [NADPH(4−)]: CHEBI:57783; formula C21H26N7O17P3, charge -4; SMILES NC(=O)C1=CN([C@@H]2O[C@H](COP(=O)([O-])OP(=O)([O-])OC[C@H]3O[C@@H](n4cnc5c(N)ncnc54)[C@H](OP(=O)([O-])[O-])[C@@H]3O)[C@@H](O)[C@H]2O)C=CC1
Right side:
- 2 x Fe(II)-[leghemoglobin]: GENERIC:13793; reactive part Fe(2+) (CHEBI:29033)
- NADP(+) [NADP(3−)]: CHEBI:58349; formula C21H25N7O17P3, charge -3; SMILES NC(=O)c1ccc[n+]([C@@H]2O[C@H](COP(=O)([O-])OP(=O)([O-])OC[C@H]3O[C@@H](n4cnc5c(N)ncnc54)[C@H](OP(=O)([O-])[O-])[C@@H]3O)[C@@H](O)[C@H]2O)c1
- H(+) [hydron]: CHEBI:15378; formula H, charge 1; SMILES [H+]
Reaction SMILES (left to right): [Fe+3].[Fe+3].NC(=O)C1=CN([C@@H]2O[C@H](COP(=O)([O-])OP(=O)([O-])OC[C@H]3O[C@@H](N4C=NC5=C4N=CN=C5N)[C@H](OP(=O)([O-])[O-])[C@@H]3O)[C@@H](O)[C@H]2O)C=CC1>>[Fe+2].[Fe+2].NC(=O)C1=CC=C[N+]([C@@H]2O[C@H](COP(=O)([O-])OP(=O)([O-])OC[C@H]3O[C@@H](N4C=NC5=C4N=CN=C5N)[C@H](OP(=O)([O-])[O-])[C@@H]3O)[C@@H](O)[C@H]2O)=C1.[H+]
Status: approved, chemically balanced.
Gene Ontology function: GO:0015043 leghemoglobin reductase [NAD(P)H] activity
Cross-references: MetaCyc LEGHEMOGLOBIN-REDUCTASE-RXN; KEGG R00109

Enzymes curated in Swiss-Prot (2 proteins, 2 organisms):
- Vigna unguiculata (Cowpea): FLBR, Leghemoglobin reductase (Q9SPB1; experimental; PMID:10729615)
- Glycine max (Soybean) (Glycine hispida): FLBR, Leghemoglobin reductase (Q41219)

Literature: PMID:10729615, PMID:6539095
